Organism: Homo sapiens

Subunits
Set1/Ash2 histone methyltransferase complex subunit ASH2 (ASH2L, UniProt Q9UBL3). Component of the Set1/Ash2 histone methyltransferase (HMT) complex, a complex that specifically methylates 'Lys-4' of histone H3, but not if the neighboring 'Lys-9' residue is already methylated. As part of the MLL1/MLL complex it is involved in methylation and dimethylation at 'Lys-4' of histone H3. May function as a transcriptional regulator. May play a role in hematopoiesis.
Host cell factor 1 (HCFC1, UniProt P51610). Involved in control of the cell cycle. Also antagonizes transactivation by ZBTB17 and GABP2; represses ZBTB17 activation of the p15(INK4b) promoter and inhibits its ability to recruit p300. Coactivator for EGR2 and GABP2. Tethers the chromatin modifying Set1/Ash2 histone H3 'Lys-4' methyltransferase (H3K4me) and Sin3 histone deacetylase (HDAC) complexes (involved in the activation and repression of transcription, respectively) together. Component of a THAP1/THAP3-HCFC1-OGT complex that is required for the regulation of the transcriptional activity of RRM1. As part of the NSL complex it may be involved in acetylation of nucleosomal histone H4 on several lysine residues. In case of human herpes simplex virus (HSV) infection, HCFC1 forms a multiprotein-DNA complex with the viral transactivator protein VP16 and POU2F1 thereby enabling the transcription of the viral immediate early genes.
Histone deacetylase 1 (HDAC1, UniProt Q13547), EC 3.5.1.98. Responsible for the deacetylation of lysine residues on the N-terminal part of the core histones (H2A, H2B, H3 and H4). Histone deacetylation gives a tag for epigenetic repression and plays an important role in transcriptional regulation, cell cycle progression and developmental events. Histone deacetylases act via the formation of large multiprotein complexes. Deacetylates SP proteins, SP1 and SP3, and regulates their function. Component of the BRG1-RB1-HDAC1 complex, which negatively regulates the CREST-mediated transcription in resting neurons. Upon calcium stimulation, HDAC1 is released from the complex and CREBBP is recruited, which facilitates transcriptional activation. Deacetylates TSHZ3 and regulates its transcriptional repressor activity. Deacetylates 'Lys-310' in RELA and thereby inhibits the transcriptional activity of NF-kappa-B. Deacetylates NR1D2 and abrogates the effect of KAT5-mediated relieving of NR1D2 transcription repression activity. Component of a RCOR/GFI/KDM1A/HDAC complex that suppresses, via histone deacetylase (HDAC) recruitment, a number of genes implicated in multilineage blood cell development. Involved in CIART-mediated transcriptional repression of the circadian transcriptional activator: CLOCK-ARNTL/BMAL1 heterodimer. Required for the transcriptional repression of circadian target genes, such as PER1, mediated by the large PER complex or CRY1 through histone deacetylation.
Histone deacetylase 2 (HDAC2, UniProt Q92769), EC 3.5.1.98. Forms transcriptional repressor complexes by associating with MAD, SIN3, YY1 and N-COR. Interacts in the late S-phase of DNA-replication with DNMT1 in the other transcriptional repressor complex composed of DNMT1, DMAP1, PCNA, CAF1. Deacetylates TSHZ3 and regulates its transcriptional repressor activity
Heat shock 70 kDa protein 4 (HSPA4, UniProt P34932)
Endoplasmic reticulum chaperone BiP (HSPA5, UniProt P11021), EC 3.6.4.10. Endoplasmic reticulum chaperone that plays a key role in protein folding and quality control in the endoplasmic reticulum lumen (PubMed:2294010, PubMed:23769672, PubMed:23990668, PubMed:28332555). Involved in the correct folding of proteins and degradation of misfolded proteins via its interaction with DNAJC10/ERdj5, probably to facilitate the release of DNAJC10/ERdj5 from its substrate (By similarity). Acts as a key repressor of the ERN1/IRE1-mediated unfolded protein response (UPR) (PubMed:1550958, PubMed:19538957). In the unstressed endoplasmic reticulum, recruited by DNAJB9/ERdj4 to the luminal region of ERN1/IRE1, leading to disrupt the dimerization of ERN1/IRE1, thereby inactivating ERN1/IRE1 (By similarity). Accumulation of misfolded protein in the endoplasmic reticulum causes release of HSPA5/BiP from ERN1/IRE1, allowing homodimerization and subsequent activation of ERN1/IRE1 (By similarity).
Heat shock cognate 71 kDa protein (HSPA8, UniProt P11142). Acts as a repressor of transcriptional activation. Inhibits the transcriptional coactivator activity of CITED1 on Smad-mediated transcription. Chaperone. Component of the PRP19-CDC5L complex that forms an integral part of the spliceosome and is required for activating pre-mRNA splicing. May have a scaffolding role in the spliceosome assembly as it contacts all other components of the core complex. Binds bacterial lipopolysaccharide (LPS) et mediates LPS-induced inflammatory response, including TNF secretion by monocytes. Participates in the ER-associated degradation (ERAD) quality control pathway in conjunction with J domain-containing co-chaperones and the E3 ligase CHIP.
UDP-N-acetylglucosamine--peptide N-acetylglucosaminyltransferase 110 kDa subunit (OGT, UniProt O15294), EC 2.4.1.255. Catalyzes the transfer of a single N-acetylglucosamine from UDP-GlcNAc to a serine or threonine residue in cytoplasmic and nuclear proteins resulting in their modification with a beta-linked N-acetylglucosamine (O-GlcNAc). Glycosylates a large and diverse number of proteins including histone H2B, AKT1, PFKL, MLL5, MAPT/TAU and HCFC1. Can regulate their cellular processes via cross-talk between glycosylation and phosphorylation or by affecting proteolytic processing. Involved in insulin resistance in muscle and adipocyte cells via glycosylating insulin signaling components and inhibiting the 'Thr-308' phosphorylation of AKT1, enhancing IRS1 phosphorylation and attenuating insulin signaling. Involved in glycolysis regulation by mediating glycosylation of 6-phosphofructokinase PFKL, inhibiting its activity. Component of a THAP1/THAP3-HCFC1-OGT complex that is required for the regulation of the transcriptional activity of RRM1. As part of the NSL complex it may be involved in acetylation of nucleosomal histone H4 on several lysine residues. Isoform 2, the mitochondrial isoform (mOGT), is cytotoxic and triggers apoptosis in several cell types including INS1, an insulinoma cell line.
Histone-binding protein RBBP4 (RBBP4, UniProt Q09028). Core histone-binding subunit that may target chromatin assembly factors, chromatin remodeling factors and histone deacetylases to their histone substrates in a manner that is regulated by nucleosomal DNA. Component of several complexes which regulate chromatin metabolism. These include the chromatin assembly factor 1 (CAF-1) complex, which is required for chromatin assembly following DNA replication and DNA repair; the core histone deacetylase (HDAC) complex, which promotes histone deacetylation and consequent transcriptional repression; the nucleosome remodeling and histone deacetylase complex (the NuRD complex), which promotes transcriptional repression by histone deacetylation and nucleosome remodeling; the PRC2/EED-EZH2 complex, which promotes repression of homeotic genes during development; and the NURF (nucleosome remodeling factor) complex.
Histone-binding protein RBBP7 (RBBP7, UniProt Q16576). Core histone-binding subunit that may target chromatin remodeling factors, histone acetyltransferases and histone deacetylases to their histone substrates in a manner that is regulated by nucleosomal DNA. Component of several complexes which regulate chromatin metabolism. These include the type B histone acetyltransferase (HAT) complex, which is required for chromatin assembly following DNA replication; the core histone deacetylase (HDAC) complex, which promotes histone deacetylation and consequent transcriptional repression; the nucleosome remodeling and histone deacetylase complex (the NuRD complex), which promotes transcriptional repression by histone deacetylation and nucleosome remodeling; and the PRC2/EED-EZH2 complex, which promotes repression of homeotic genes during development; and the NURF (nucleosome remodeling factor) complex.
Histone deacetylase complex subunit SAP30 (SAP30, UniProt O75446). Involved in the functional recruitment of the Sin3-histone deacetylase complex (HDAC) to a specific subset of N-CoR corepressor complexes. Capable of transcription repression by N-CoR. Active in deacetylating core histone octamers (when in a complex) but inactive in deacetylating nucleosomal histones.
Histone-lysine N-methyltransferase SETD1A (SETD1A, UniProt O15047), EC 2.1.1.43. Histone methyltransferase that specifically methylates 'Lys-4' of histone H3, when part of the SET1 histone methyltransferase (HMT) complex, but not if the neighboring 'Lys-9' residue is already methylated. H3 'Lys-4' methylation represents a specific tag for epigenetic transcriptional activation. The non-overalpping localization with SETD1B suggests that SETD1A and SETD1B make non-redundant contributions to the epigenetic control of chromatin structure and gene expression.
Paired amphipathic helix protein Sin3a (SIN3A, UniProt Q96ST3). Acts as a transcriptional repressor. Corepressor for REST. Interacts with MXI1 to repress MYC responsive genes and antagonize MYC oncogenic activities. Also interacts with MXD1-MAX heterodimers to repress transcription by tethering SIN3A to DNA. Acts cooperatively with OGT to repress transcription in parallel with histone deacetylation. Involved in he control of the circadian rhythms. Required for the transcriptional repression of circadian target genes, such as PER1, mediated by the large PER complex through histone deacetylation.
Paired amphipathic helix protein Sin3b (SIN3B, UniProt O75182). Acts as a transcriptional repressor. Interacts with MXI1 to repress MYC responsive genes and antagonize MYC oncogenic activities. Interacts with MAD-MAX heterodimers by binding to MAD. The heterodimer then represses transcription by tethering SIN3B to DNA. Also forms a complex with FOXK1 which represses transcription (By similarity).
Transcription factor Sp1 (SP1, UniProt P08047). Transcription factor that can activate or repress transcription in response to physiological and pathological stimuli. Binds with high affinity to GC-rich motifs and regulates the expression of a large number of genes involved in a variety of processes such as cell growth, apoptosis, differentiation and immune responses. Highly regulated by post-translational modifications (phosphorylations, sumoylation, proteolytic cleavage, glycosylation and acetylation). Binds also the PDGFR- alpha G-box promoter. May have a role in modulating the cellular response to DNA damage. Implicated in chromatin remodeling. Plays a role in the recruitment of SMARCA4/BRG1 on the c-FOS promoter. Plays an essential role in the regulation of FE65 gene expression
Sin3 histone deacetylase corepressor complex component SDS3 (SUDS3, UniProt Q9H7L9). Regulatory protein which represses transcription and augments histone deacetylase activity of HDAC1. May have a potential role in tumor suppressor pathways through regulation of apoptosis. May function in the assembly and/or enzymatic activity of the mSin3A corepressor complex or in mediating interactions between the complex and other regulatory complexes.
WD repeat-containing protein 5 (WDR5, UniProt P61964). Contributes to histone modification. May position the N-terminus of histone H3 for efficient trimethylation at 'Lys-4'. As part of the MLL1/MLL complex it is involved in methylation and dimethylation at 'Lys-4' of histone H3. H3 'Lys-4' methylation represents a specific tag for epigenetic transcriptional activation. As part of the NSL complex it may be involved in acetylation of nucleosomal histone H4 on several lysine residues. May regulate osteoblasts differentiation.

Enzyme or complex: HCF-1 complex